One subsystem of Curated model of A. baumannii ATCC 19606 (BioModels MODEL2406250008), a genome-scale metabolic model of Acinetobacter baumannii ATCC 19606 = CIP 70.34 = JCM 6841: 1 reaction and 2 genes.

reaction | equation | compartment | EC | gene rule | PMID
Urea-1-carboxylate amidohydrolase | Urea-1-carboxylate + H2O => 2 CO2 + 2 Ammonia | cytoplasm | 3.5.1.54 | PROKKA_03600 or PROKKA_03618 | -

Genes: PROKKA_03600, PROKKA_03618

Subsystem: Arginine and proline metabolism; rn00791 Atrazine degradation; rn01100 Metabolic pathways; rn01120 Microbial metabolism in diverse environments